L-arginine biosynthesis in Acidovorax sp. (strain JS42)

Class: Amino-acid biosynthesis

Sub-pathway: L-arginine from L-ornithine and carbamoyl phosphate
Step 2 of 3: Argininosuccinate synthase, gene argG (Ajs_2743), UniProt A1W9F9, EC 6.3.4.5
  L-citrulline + L-aspartate + ATP = 2-(N(omega)-L-arginino)succinate + AMP + diphosphate + H(+) [RHEA:10932]
  Location: Cytoplasm
  Evidence for the pathway: by sequence model
Step 3 of 3: Argininosuccinate lyase, gene argH (Ajs_3312), UniProt A1WB09, EC 4.3.2.1
  2-(N(omega)-L-arginino)succinate = fumarate + L-arginine [RHEA:24020]
  Location: Cytoplasm
  Evidence for the pathway: by sequence model

Sub-pathway: N(2)-acetyl-L-ornithine from L-glutamate
Step 2 of 4: Acetylglutamate kinase, gene argB (Ajs_0588), UniProt A1W3L0, EC 2.7.2.8
  N-acetyl-L-glutamate + ATP = N-acetyl-L-glutamyl 5-phosphate + ADP [RHEA:14629]
  Location: Cytoplasm
  Function: Catalyzes the ATP-dependent phosphorylation of N-acetyl-L-glutamate.
  Evidence for the pathway: by sequence model
